Gene list: Cytokine Receptors
Species: Homo sapiens
Database: ImmPort immune gene lists

Genes (306):
3591, ACKR1, ACKR2, ACKR3, ACKR4, ACVR1B, ACVR1C, ACVR2A, ACVR2B, ACVRL1, ADCYAP1R1, ADIPOR1, ADIPOR2, ADRB1, ADRB2, AGTR1, AGTR2, AMHR2, ANGPT1, ANGPT4, ANGPTL1, ANGPTL2, ANGPTL3, ANGPTL4, ANGPTL6,
APLNR, AR, AVPR1A, AVPR1B, AVPR2, BMPR1A, BMPR1B, BMPR2, BRD8, C3AR1, C5AR1, C5AR2, CALCR, CALCRL, CCR1, CCR10, CCR3, CCR4, CCR5, CCR6, CCR7, CCR8, CCR9, CCRL2, CD40,
CMKLR1, CNTFR, CRHR1, CRHR2, CRIM1, CRLF1, CRLF2, CRLF3, CSF1R, CSF2RA, CSF2RB, CSF3R, CX3CR1, CXCR1, CXCR2, CXCR3, CXCR4, CXCR5, CXCR6, CYSLTR1, CYSLTR2, EDNRA, EDNRB, EGFR, ENG,
EPOR, ESR1, ESR2, ESRRA, ESRRB, ESRRG, FGFR1, FGFR2, FGFR3, FGFR4, FGFRL1, FLT1, FLT3, FLT4, FPR1, FPR2, FSHR, GALR2, GALR3, GCGR, GHR, GHRHR, GHSR, GIPR, GLP1R,
GLP2R, GNRHR, GPER1, GPR17, GPR32, GPR33, HNF4A, HNF4G, HTR3A, HTR3B, HTR3C, HTR3D, HTR3E, IFNAR1, IFNAR2, IFNGR1, IFNGR2, IFNLR1, IGF1R, IGF2R, IL10RA, IL10RB, IL11RA, IL12RB1, IL12RB2,
IL13RA1, IL13RA2, IL15RA, IL17RA, IL17RB, IL17RC, IL17RD, IL17RE, IL18R1, IL18RAP, IL1R1, IL1R2, IL1RAP, IL20RA, IL20RB, IL21R, IL22RA1, IL22RA2, IL23R, IL27RA, IL2RA, IL2RB, IL2RG, IL31RA, IL33R,
IL36R, IL3RA, IL4R, IL5RA, IL6R, IL7R, IL9R, INSR, KDR, LEPR, LGR4, LGR5, LGR6, LHCGR, LIFR, LTB4R, LTB4R2, LTBR, MC1R, MC2R, MC3R, MC4R, MCHR1, MCHR2, MET,
MLNR, MPL, MTNR1A, MTNR1B, NGFR, NMBR, NPR1, NPR3, NR0B1, NR0B2, NR1D1, NR1D2, NR1H2, NR1H3, NR1H4, NR1I2, NR1I3, NR2C1, NR2C2, NR2E1, NR2E3, NR2F1, NR2F2, NR2F6, NR3C1,
NR3C2, NR4A1, NR4A2, NR4A3, NR5A1, NR5A2, NR6A1, NRP1, NRP2, OGFR, OPRD1, OPRK1, OPRL1, OPRM1, OSMR, OXTR, PGR, PGRMC2, PLAUR, PLXNA1, PLXNA2, PLXNA3, PLXNA4, PLXNB1, PLXNB2,
PLXNB3, PLXNC1, PLXND1, PPARA, PPARD, PPARG, PRLHR, PRLR, PTAFR, PTGDR, PTGDR2, PTGDS, PTGER1, PTGER2, PTGER3, PTGER4, PTGFR, PTH1R, PTH2R, RARA, RARB, RARG, ROBO1, ROBO2, ROBO3,
RORA, RORB, RORC, RXFP1, RXFP2, RXFP3, RXRA, RXRB, RXRG, S1PR1, S1PR2, SCTR, SDC1, SDC2, SDC3, SDC4, SORT1, SSTR1, SSTR2, SSTR5, ST2, TACR1, TEK, TGFBR1, TGFBR2,
TGFBR3, THRA, THRB, TIE1, TNFRSF10A, TNFRSF10B, TNFRSF10C, TNFRSF10D, TNFRSF11A, TNFRSF12A, TNFRSF13B, TNFRSF13C, TNFRSF14, TNFRSF17, TNFRSF18, TNFRSF19, TNFRSF1A, TNFRSF1B, TNFRSF21, TNFRSF25, TNFRSF4, TNFRSF6B, TNFRSF8, TNFRSF9, TRHR,
TSHR, TUBB3, VDR, VIPR1, VIPR2, XCR1
